Acetazolamide
KEGG drug group DG01134

[Class]
- Cardiovascular agent
- DG01534  Carbonic anhydrase inhibitor
- Ophthalmic agent
- DG03201  Intraocular pressure lowering agent

[Members]
- D00218  Acetazolamide (JP18/USP/INN)  <JP/US>
- D01196  Acetazolamide sodium (JAN)  <JP/US>

[Comment]
- ATC code: S01EC01
